Pathway figure: Identification of Potential Blind-Side Hypermelanosis-Related lncRNA–miRNA–mRNA Regulatory Network in a Flatfish Species, Chinese Tongue Sole (Cynoglossus semilaevis)
Paper: Identification of Potential Blind-Side Hypermelanosis-Related lncRNA–miRNA–mRNA Regulatory Network in a Flatfish Species, Chinese Tongue Sole (Cynoglossus semilaevis). Yangzhen Li, et al. Front Genet. 2021;12:817117. PMC8850641, F9
Text mining of the figure suggests these Homo sapiens genes: MITF, TYRP1, DCT

Caption: The underlying ceRNA mechanism of blind-side hypermelanosis in melanogenesis pathway in tongue sole.
